Text mining of the figure suggests these Homo sapiens genes: VCAM1, ICAM1, NLRP3, APAF1, BAX

Caption: The illustrated mechanisms propose the pathogenesis of diabetic CVD. Hyperglycemia is the main culprit that induces and enhances the activation of fatty acid metabolism and nonoxidative glucose pathways, AGEs, polyol, hexosamine, and PKC pathways, which cause high generation of ROS. ROS causes downregulation of Nrf2, which reduces the activity and level of endogenous antioxidants, which ultimately causes oxidative stress. ROS also triggers the activation of NF-κB and raises the inflammasome, NLRP3, and inflammatory cytokines (TNF-α, IL-6, IL-1β, MCP-1, ICAM-1, VCAM-1), which leads to inflammation. The inflammatory response upregulates TGF-β and triggers the profibrotic response, as well as CTGF, which further causes ECM accumulation, collagen deposition, and, in the end, fibrosis. ROS causes mitochondrial dysfunction and further enhances oxidative stress. Mitochondrial dysfunction and oxidative stress triggers the cascade of apoptosis by activating apoptosomes and caspases. These mechanisms ultimately cause cardiac hypertrophy, cardiac fibrosis, endothelial dysfunction, vascular stiffness, myocardial ischemia, and ultimately, diabetic CVD. Abbreviations: AGE, advanced glycation end product; PKC, protein kinase C; ROS, reactive oxygen species; Nrf2, nuclear factor erythroid 2-related factor 2; NF-κB, nuclear factor kappa-light-chain-enhancer of activated B cells; NLRP3, NLR family pyrin domain containing 3; TNF-α, tumor necrosis factor alpha; IL, Interleukin; MCP-1, monocyte chemoattractant protein-1; ICAM-1, intercellular adhesion molecule 1; VCAM-1, vascular cell adhesion protein 1; CTGF, connective tissue growth factor; ECM, extracellular matrix; TGF-β, transforming growth factor beta ; Apaf-1, apoptotic protease activating factor 1. Arrow represent the subsequent event/product in the pathway.
Paper: The Role of Anthocyanin in Modulating Diabetic Cardiovascular Disease and Its Potential to Be Developed as a Nutraceutical. Syaifuzah Sapian, et al. Pharmaceuticals (Basel). 2022 Nov;15(11):1344. PMC9692260, F1
Pathway figure: Anthocyanin in Modulating Diabetic Cardiovascular Disease and Its Potential to Be Developed as a Nutraceutical
